Organism: Pseudomonas aeruginosa PAO1
Source: PAMDB

Proteins
Alanyl-tRNA synthetase (alaS, PA0903); Arginyl-tRNA synthetase (argS, PA5051); Aspartyl-tRNA synthetase (aspS, PA0963); Cysteinyl-tRNA synthetase (cysS, PA1795); Glycyl-tRNA synthetase alpha subunit (glyQ, PA0009); Glycyl-tRNA synthetase beta subunit (glyS, PA0008); Histidyl-tRNA synthetase (hisS, PA3802); Isoleucyl-tRNA synthetase (ileS, PA4560); Leucyl-tRNA synthetase (leuS, PA3987); Lysyl-tRNA synthetase (lysS, PA3700); probable ATP-binding component of ABC transporter (PA2350); probable ATP-binding component of ABC transporter (PA5503); Methionyl-tRNA synthetase (metG, PA3482); Phenylalanyl-tRNA synthetase alpha chain (pheS, PA2740); Prolyl-tRNA synthetase (proS, PA0956); Seryl-tRNA synthetase (serS, PA2612)

Metabolites
L-Tyrosine; Adenosine diphosphate; L-Phenylalanine; L-Alanine; L-Proline; L-Threonine; L-Asparagine; Phosphate; L-Isoleucine; L-Histidine; L-Lysine; L-Serine; L-Aspartic acid; Water; Pyrophosphate; Adenosine monophosphate; L-Arginine; Hydrogen Ion; Adenosine triphosphate; L-Cysteine; L-Glutamine; L-Leucine; L-Methionine; L-Valine; L-Tryptophan; Glycine; L-Glutamic acid

Pathway: tRNA charging